XL413
Type: synthetic organic

Targets:
Casein kinase 2 (inhibitor, inhibition; pIC50 6.7; human; PMID 22560567)
cell division cycle 7 [CDC7] (inhibitor, inhibition; pIC50 8.5; human; PMID 22560567)
Pim-1 proto-oncogene, serine/threonine kinase [PIM1] (inhibitor, inhibition; pIC50 7.4; human; PMID 22560567)